Text mining of the figure suggests these Homo sapiens genes: IL17RC, TRAF6, RAF1
Text mining of the figure suggests these Mus musculus genes: Il17ra, Traf6, Raf1

Caption: Signaling pathways induced by IL-17F. IL-17F utilizes a heterodimer of IL-17RA and IL-17RC as its receptor, and then IL-17RA engages the SEFIR domain-containing Act-1. Act-1 is required for recruitment of TRAF6, leading to the activation of TAK1. The Raf1-MEK1/2-ERK1/2-p90RSK/MSK1-CREB is the pivotal signaling pathway. On the other hand, IL-17F also activates transcriptional factors such as C/EBPβ, C/EBPγ, and NF-κB. Activation of these pathways leads to the expression of various inflammatory molecules.
Paper: Potential Involvement of IL-17F in Asthma. Kyoko Ota, et al. J Immunol Res. 2014;2014:602846. PMC4009148, F2
Pathway figure: Signaling pathways induced by IL-17F
